MNXR120607: 3-acetyl T-2 toxin esterase

Reaction: 3-acetyl T-2 toxin (MNXM164209) + H2O (WATER) = H(+) (MNXM1) + acetate (MNXM26) + T-2 toxin (MNXM740726)
Mass and charge balanced.
Compounds:
- 3-acetyl T-2 toxin (MNXM164209; metacycM:CPD-18415), C26H36O10, charge 0, SMILES CC(=O)OC[C@]12C[C@H](OC(=O)CC(C)C)C(C)=C[C@H]1O[C@@H]1[C@H](OC(C)=O)[C@@H](OC(C)=O)[C@@]2(C)C12CO2
- H2O (WATER; mnx:WATER), H2O, charge 0, SMILES [H]O[H]
- H(+) (MNXM1; mnx:PROTON), H, charge 1, SMILES [H+]
- acetate (MNXM26; chebi:30089), C2H3O2, charge -1, SMILES CC(=O)[O-]
- T-2 toxin (MNXM740726; metacycM:CPD-18416), C24H34O9, charge 0, SMILES CC(=O)OC[C@]12C[C@H](OC(=O)CC(C)C)C(C)=C[C@H]1O[C@@H]1[C@H](O)[C@@H](OC(C)=O)[C@@]2(C)C12CO2
EC numbers: 3.1.1

The same reaction in each source database:
- MetaCyc RXN-17042 (3-acetyl T-2 toxin esterase): 3-acetyl T-2 toxin + H2O => T-2 toxin + acetate + H+
- ModelSEED rxn42489 (3-acetyl T-2 toxin esterase): H2O + 3-acetyl T-2 = Acetate + H+ + 3'-hydroxy T-2
